Ortholog: BarH-like homeobox
KEGG ortholog K09361
Symbol: BARX

[Functional classification]
KEGG Orthology (KO) > Brite Hierarchies > Protein families: genetic information processing > Transcription factors
Transcription factors > Eukaryotic type > Helix-turn-helix > Homeo domain ANTP: NKL

[Genes in model organisms]
Homo sapiens (human): BARX1, BARX2
Mus musculus (house mouse): Barx1, Barx2
Rattus norvegicus (rat): Barx1, Barx2
Danio rerio (zebrafish): barx2, barx1

[References]
Kim BM et al. The stomach mesenchymal transcription factor Barx1 specifies gastric epithelial identity through inhibition of transient Wnt signaling. Dev Cell 8:611-22 (2005) PMID:15809042
Tucker AS et al. Transformation of tooth type induced by inhibition of BMP signaling. Science 282:1136-8 (1998) PMID:9804553
